Organism: Homo sapiens
Source: CORUM
Cell line: human muscle
Purification: cosedimentation through density gradient
Reference: PMID 761642

Subunits (2):
- ACHE (acetylcholinesterase (Yt blood group)): Acetylcholinesterase; 12 copies
- COLQ (collagen like tail subunit of asymmetric acetylcholinesterase): Acetylcholinesterase collagenic tail peptide

Complex: ACHE (A12)-COLQ complex
Acetylcholinesterase can be fractionated, by differential sedimentation in density gradients, into several stable molecular forms. These molecules do not appear to differ in their catalytic activity per active site, but correspond to different quaternary associations. It is very likely that the aggregating properties which are characteristic of the collagen-tailed asymmetric molecules of acetylcholinesterase, allow the binding of this enzyme to polyanionic components of the basal lamina. There are three globular forms, which are monomers (G1;4S), dimers (G2; 6S) and tetramers (G4; 10S) of the catalytic subunits, and three asymmetric tailed form, containing one, two or three tetramers (A4; 9S; A8; 13S; A12; 16S).
Synonyms: ACHE (asymmetric form)-COLQ complex
Functions: acetylcholinesterase activity; protein complex oligomerization
Disease: neuromuscular diseases
Drugs: Tacrine was withdrawn from the market in 2013 due to its hepatotoxicity (PMID: 31311169).
